Autoimmunity in vitiligo is driven by the IFN-Gamma-CXCL10 cytokine signaling pathway
Vitiligo pathogenesis and emerging treatments. Mehdi Rashighi, et al. Dermatol Clin. ;35(2):257-265. PMC5362109, Fig. 2

Autoimmunity in vitiligo is driven by the IFN-γ-CXCL10 cytokine signaling pathway. Activated melanocyte-specific CD8+ T cells secrete IFN-γ, which signals through the IFN-γ receptor (IFN-γR) to activate JAK1/2 and STAT1. This induces the production of CXCL9 and CXCL10, which signal through their receptor CXCR3 to recruit more autoreactive T cells to the epidermis, resulting in widespread melanocyte destruction. Targeting this cytokine pathway represents an emerging treatment strategy for vitiligo.

Candidate Homo sapiens genes, from OCR of the figure and alias matching: JAK1, CXCR3, CXCL9, CXCL10
